Relations of Homo sapiens MIR338 in Comparative Toxicogenomics Database, through Pathway Commons

MIR338 is affected by ethanol [PMID 28545106]; microcystin-LR [PMID 29518473]; progesterone [PMID 22950660].